CPA3 (Homo sapiens): relations recorded in Comparative Toxicogenomics Database
Gene-to-gene relations here were derived automatically, often by joining two papers through a shared chemical. They need not mean that one gene acts on the other.

CPA3 is affected by (-)-epigallocatechin 3-gallate [PMID 22079256]; 2,3,7,8-tetrachlorodibenzodioxine [PMID 26159488]; 5-aza-2'-deoxycytidine [PMID 19194470]; CGP 52608 [PMID 28238834]; Selenium [PMID 19244175]; benzo[a]pyrene [PMID 27901495]; bisphenol A [PMID 31601247]; calcitriol [PMID 26485663]; endosulfan [PMID 26159488]; fulvestrant [PMID 31601247]; potassium chromate [PMID 22079256].
CPA3 is in a complex with RORA.